MNXR152859: CoA:apo-[acyl-carrier-protein] pantetheinephosphotransferase

Reaction: adenosine 3',5'-bisphosphate + ACP = Apoprotein [acyl carrier protein] + CoA
Not balanced or not checked.
Compounds:
- adenosine 3',5'-bisphosphate (MNXM1103458; chebi:58343), C10H11N5O10P2, charge -4, SMILES NC1=NC=NC2=C1N=CN2[C@@H]1O[C@H](COP(=O)([O-])[O-])[C@@H](OP(=O)([O-])[O-])[C@H]1O
- ACP (MNXM740696; seedM:cpd11493)
- Apoprotein [acyl carrier protein] (MNXM2214; biggM:apoACP)
- CoA (MNXM727276; chebi:57287), C21H32N7O16P3S, charge -4, SMILES CC(C)(COP(=O)([O-])OP(=O)([O-])OC[C@H]1O[C@@H](N2C=NC3=C2N=CN=C3N)[C@H](O)[C@@H]1OP(=O)([O-])[O-])[C@@H](O)C(=O)NCCC(=O)NCCS
EC numbers: 2.7.8.-; 2.7.8.7 (holo-[acyl-carrier-protein] synthase)

The same reaction in each source database:
- ModelSEED rxn06023 (CoA:apo-[acyl-carrier-protein] pantetheinephosphotransferase; ACPS; AcpS; CoA-[4'-phosphopantetheine]:apo-[acyl-carrier protein] 4'-pantetheinephosphotransferase; CoA-[4'-phosphopantetheine]:apo-[acyl-carrier-protein] 4'-pantetheinephosphotransferase; P-pant transferase; PPTase; R01625; acyl carrier protein holoprotein (holo-ACP) synthetase; acyl carrier protein synthase; acyl carrier protein synthetase; coenzyme A:fatty acid synthetase apoenzyme 4'-phosphopantetheine transferase; holo-ACP synthase; holo-ACP synthetase; holo-[acyl-carrier-protein] synthase; holosynthase): CoA + apo-ACP = Adenosine 3-5-bisphosphate + ACP
- ModelSEED rxn29984 (acyl-carrier protein synthase; ACPS1; CoA:apo-[acyl-carrier-protein] pantetheinephosphotransferase): CoA + apoprotein [acyl carrier protein] = Adenosine 3-5-bisphosphate + ACP
- ModelSEED rxn35349 (CoA:apo-[acyl-carrier-protein] pantetheinephosphotransferase, chloroplast; CoA:apo-[acyl-carrier-protein] pantetheinephosphotransferase; R_ACPS1h; acyl-carrier protein synthase): CoA + apoprotein [acyl carrier protein] = Adenosine 3-5-bisphosphate + ACP
